ethanol degradation II

Organism: Arabidopsis thaliana
Source: AraCyc 15.0

Identifier: PWY66-21
Synonyms: pyruvate dehydrogenase bypass
Pathway class: Ethanol Degradation
Evidence: experimental
References: PMID 10859180, 19320993

Summary:
Plants, as well as yeast, appear to have a pathway capable of producing acetyl-CoA in the absence of pyruvate dehydrogenase (PDH). This pathway was originally identified in yeast and referred to as the "PDH bypass" [PMID 11589696, 8012582]. However subsequent studies have shown that it also occurs in plant species, including poplar [PMID 12231807], tobacco [PMID 12000680], and Arabidopsis [PMID 19320993].

Other plants, including poplar, may give clues about the biological relevance of this pathway. Ethanol has been detected in the xylem sap of poplar [PMID 16666209], and ethanol levels in the transpiration stream may rise after fermentation occurs in flooded roots. Trees may use alcohol dehydrogenase-dependent oxidative ethanol degradation to recover the carbon and energy that are invested in ethanol production [PMID 12231807] during periods of anoxia. Arabidopsis may use this pathway for a similar purpose or it may be employed to protect against acetaldehyde toxicity. In addition, it has been hypothesized that this pathway is important in the low oxygen conditions found within styles where pollen has a high metabolic rate [PMID 18552233, 15994907].

This pathway appears to occur in three distinct subcellular compartments in Arabidopsis (see diagram in [PMID 19320993]). This ethanol degradation pathway is expected to begin with the conversion of ethanol to acetaldehyde by cytosolic alcohol dehydrogenases. Plants have both cytosolic and mitochondrial aldehyde dehydrogenases [PMID 16656475]. The disruption of the single cytosolic aldehyde dehydrogenase (ALDH2C4/AT3G24503) in Arabidopsis had no effect on ethanol incorporation into lipids, whereas mutations in the mitochondrial ALDH (ALDH2B/AT3G48000) did reduce the level of ethanol incorporation suggesting that acetaldehyde must be transported into the mitochondria where it is converted to acetate [PMID 19320993]. The single acetyl-coA synthetase identified in Arabidopsis is a plastidic protein [PMID 10859180] suggesting that the acetate produced in the mitochondria must be transported to the chloroplast before acetyl-coA can be produced [PMID 19320993]. Four distinct human ethanol degradation pathways have been described - three oxidative pathways and one nonoxidative pathway (see MetaCyc). The complete set of ethanol degradation mechanisms present in Arabidopsis have not yet been determined, but, the "pyruvate dehydrogenase bypass" is likely to contribute to ethanol metabolism in this species [PMID 19320993].

Reaction steps:
1. ethanol + NAD+ <=> acetaldehyde + NADH + H+ (EC 1.1.1.1; ALCOHOL-DEHYDROG-RXN)
   enzyme: alcohol dehydrogenase, encoded by ADH (AT1G77120.1); evidence: experimental, PMID 2277648
2. acetaldehyde + NAD+ + H2O => 2 H+ + NADH + acetate (EC 1.2.1.3; RXN66-3)
   enzyme: acetaldehyde dehydrogenase, encoded by AT3G48000.1; evidence: experimental, PMID 19320993
3. coenzyme A + acetate + ATP => acetyl-CoA + diphosphate + AMP (EC 6.2.1.1; ACETATE--COA-LIGASE-RXN)
   enzyme: acetate-CoA ligase, encoded by AT3G16910.1; evidence: experimental, PMID 15533942
   enzyme: acetate-CoA ligase, encoded by AT1G20560.1, AT1G55320.1, AT5G23050.1; evidence: computational
   enzyme: acetate-CoA ligase, encoded by AT5G36880.2; located in plastid; evidence: experimental, PMID 10859180, 18552233

Genes (23): ADH1, ALDH2B4, AAE7, AAE1, AAE18, ACS, AAE17, HOT5, AT5G24760, AT5G42250, AT4G22110, AT1G64710, AT1G22430, AT1G32780, AT1G22440, SAG13, ALDH2B7, ALDH2C4, ALDH3F1, ALDH22A1, ALDH3I1, ALDH7B4, ALDH3H1
